microRNA: hsa-miR-4781-5p
Species: Homo sapiens
Database: miRTarBase
Content: experimentally tested microRNA to target interactions; genes are those of the organism named

Weak evidence from HITS-CLIP, PMID 19536157 (1):
NOB1

Weak evidence from HITS-CLIP, PMID 23313552 (2):
- ATP2A2 (ATPase sarcoplasmic/endoplasmic reticulum Ca2+ transporting 2)
- RNF207 (ring finger protein 207)

Weak evidence from HITS-CLIP, PMID 28735896 (2):
REG3A, ZFP36L2

Weak evidence from PAR-CLIP, PMID 20371350 (4):
CC2D1B, COL1A2, LSM11, CRMP1

Weak evidence from PAR-CLIP, PMID 22012620 (1):
- SLC23A1 (solute carrier family 23 member 1)

Weak evidence from PAR-CLIP, PMID 22291592 (1):
- BEST3 (bestrophin 3)

Weak evidence from PAR-CLIP, PMID 23592263 (23):
H2AX, HIC1, MLLT1, PIN1, CD3E, MPLKIP, SNX22, THY1, ONECUT3, HAAO, WSCD1, NPFFR1, PTGES, ICOSLG, LYPLA2, EFHD2, QSOX2, ENG, TOR4A, SRCIN1, HCFC1, PPIF, FAM43A

Weak evidence from PAR-CLIP, PMID 24398324 (1):
BARX1

Weak evidence from PAR-CLIP, PMID 26701625 (15):
ABL1, ANKRD52, C8orf82, CAPN15, CLU, FOXP4, HOXD3, KIAA1143, LMNB2, LTBP4, MRPL44, REXO1, SLC7A5, UBL5, UNC5B
